Repurpose but also (nano)-reformulate! The potential role of nanomedicine in the battle against SARS-CoV2
Repurpose but also (nano)-reformulate! The potential role of nanomedicine in the battle against SARS-CoV2. Salma N. Tammam, et al. J Control Release. 2021 Sep 10;337:258-284. PMC8289726, F4

SARS-CoV2 immunopathology, pathways implicated in hyperinflammation and cytokine storm (i) Interaction of CoV S-protein with host cell results in the degradation of IκB and the activation and nuclear translocation of NF-κB resulting in the transcription of genes encoding several inflammatory chemokines and cytokines inlcuding those of the TNF-α/IL-6 axis (ii) IL-6 promotes activation of JAK/STAT signaling, resulting in further production of IL-6 (iii) SARS-CoV2 infection results in the down-regulation of ACE2 receptors resulting in overproduction of angiotensin II which binds to AT1R, resulting in the further activation of JAK/STAT signaling pathway and the overproduction of IL-6 (iv) The angiotensin II/AT1 receptor axis is implicated in activation of the NF-κB pathway (v) The produced cytokines cause the up-regulation of trypsin expression and activating matrix metalloproteinase resulting in the break down of the basal membrane, increased tissue permeability and immune cell recruitment and (vi) resulting in a MAS-like state. Abbreviations: IL-6: Interleukin 6, NFkB: Nuclear factor-kappa B, JAK/STAT: Janus kinase/signal transducers and activators of transcription, TNFα: Tumor necrosis factor alpha, ACE2: Angiotensin Converting Enzyme 2, AT1R: Type 1 angiotensin II receptor, MMPs: Matrix metalloproteinase, GM-CSF: Granulocyte macrophage-colony stimulating factor, MAS: Macrophage activation syndrome.
